A KEGG ortholog group

Pathways:
- Cationic antimicrobial peptide (CAMP) resistance (map01503)

Functional classification:
- KEGG Orthology (KO) > Brite Hierarchies > Protein families: signaling and cellular processes > Transporters
- Transporters > Other transporters > Electrochemical potential-driven transporters

This ortholog is undecaprenyl phosphate-alpha-L-ara4N flippase subunit ArnE.
KEGG ortholog K12962
Symbol: arnE

Genes in model organisms:
- Escherichia coli K-12 MG1655: arnE
- Pseudomonas aeruginosa PAO1: arnE

Cross-references:
- COG: COG0697
- TC: 2.A.7.22

References:
- Yan A et al. An undecaprenyl phosphate-aminoarabinose flippase required for polymyxin resistance in Escherichia coli. J Biol Chem 282:36077-89 (2007) PMID:17928292
